Reaction: 3-Succinoylpyridine + H2O + Acceptor <=> 6-Hydroxy-3-succinoylpyridine + Reduced acceptor
KEGG reaction R11179

Equation:
3-Succinoylpyridine + H2O + Acceptor <=> 6-Hydroxy-3-succinoylpyridine + Reduced acceptor

Compounds:
H2O (C00001, H2O)
Acceptor (C00028)
Reduced acceptor (C00030)
3-Succinoylpyridine (C19569, C9H9NO3)
6-Hydroxy-3-succinoylpyridine (C19631, C9H9NO4)

Substrate-product pairs:
3-Succinoylpyridine / 6-Hydroxy-3-succinoylpyridine (RC00589)

Pathways:
Nicotinate and nicotinamide metabolism (map00760)
Metabolic pathways (map01100)
Microbial metabolism in diverse environments (map01120)

Modules:
Nicotine degradation, pyrrolidine pathway, nicotine => succinate semialdehyde (M00811)

Enzymes:
(EC 1.5.99.-)

Orthologs:
3-succinoylpyridine monooxygenase subunit A (spmA, K20171)
3-succinoylpyridine monooxygenase subunit C (spmC, K20172)

Comment:
incomplete reaction
